Air Pollutants (part 14 of 49)
Mus musculus, Comparative Toxicogenomics Database, MeSH D000393

- [Air Pollutants results in increased abundance of Ozone] which results in increased expression of EPB41L5 mRNA (PMID 34911549)
- [Air Pollutants results in increased abundance of Soot] which results in increased expression of EPB42 mRNA (PMID 34911549)
- [Air Pollutants results in increased abundance of [Ozone co-treated with Soot]] which results in decreased expression of EPC1 mRNA (PMID 34911549)
- [Air Pollutants results in increased abundance of Particulate Matter] which results in decreased expression of EPDR1 mRNA (PMID 34356074)
- [Air Pollutants results in increased abundance of Particulate Matter] which results in increased expression of EPHA1 mRNA (PMID 29883952)
- [Air Pollutants results in increased abundance of Particulate Matter] which results in increased expression of EPHA10 mRNA (PMID 32579111)
- [Air Pollutants results in increased abundance of Ozone] which results in increased expression of EPHA2 mRNA (PMID 34911549)
- [Air Pollutants results in increased abundance of Particulate Matter] which results in increased expression of EPHA8 mRNA (PMID 32579111)
- [Air Pollutants results in increased abundance of [Ozone co-treated with Soot]] which results in decreased expression of EPHB4 mRNA (PMID 34911549)
- [Air Pollutants results in increased abundance of Particulate Matter] which results in decreased expression of EPHB6 mRNA (PMID 29883952)
- [Air Pollutants results in increased abundance of Particulate Matter] which results in increased expression of EPHB6 mRNA (PMID 32579111)
- [Air Pollutants results in increased abundance of [Ozone co-treated with Soot]] which results in decreased expression of EPHX1 mRNA (PMID 34911549)
- [Air Pollutants results in increased abundance of Particulate Matter] which results in decreased expression of EPHX1 mRNA (PMID 36008994)
- [Air Pollutants results in increased abundance of Particulate Matter] which results in increased expression of EPHX2 mRNA (PMID 32579111)
- [Air Pollutants results in increased abundance of [Ozone co-treated with Soot]] which results in decreased expression of EPM2A mRNA (PMID 34911549)
- [Air Pollutants results in increased abundance of Ozone] which results in decreased expression of EPM2A mRNA (PMID 34911549)
- [Air Pollutants results in increased abundance of Particulate Matter] which results in decreased expression of EPM2A mRNA (PMID 36008994)
- [Air Pollutants results in increased abundance of Particulate Matter] which results in increased expression of EPN1 mRNA (PMID 32579111)
- [Air Pollutants results in increased abundance of [Ozone co-treated with Soot]] which results in decreased expression of EPS8L2 mRNA (PMID 34911549)
- [Air Pollutants results in increased abundance of Particulate Matter] which results in increased expression of EPX mRNA (PMID 20932730)
- [Air Pollutants results in increased abundance of Particulate Matter] which results in increased expression of ERAP1 mRNA (PMID 29883952)
- [Air Pollutants results in increased abundance of [Ozone co-treated with Soot]] which results in decreased expression of ERCC2 mRNA (PMID 34911549)
- [Air Pollutants results in increased abundance of Particulate Matter] which results in increased expression of ERCC2 mRNA (PMID 32579111)
- [Air Pollutants results in increased abundance of Particulate Matter] which results in increased expression of ERCC6 mRNA (PMID 32579111)
- [Air Pollutants results in increased abundance of [Ozone co-treated with Soot]] which results in increased expression of ERCC6L mRNA (PMID 34911549)
- [Air Pollutants results in increased abundance of Ozone] which results in increased expression of ERCC6L mRNA (PMID 27106289, 34911549)
- [Air Pollutants results in increased abundance of Particulate Matter] which results in increased expression of ERDR1X mRNA (PMID 34416640, 39180775)
- [Air Pollutants results in increased abundance of [Ozone co-treated with Soot]] which results in increased expression of EREG mRNA (PMID 34911549)
- [Air Pollutants results in increased abundance of Ozone] which results in increased expression of EREG mRNA (PMID 27106289)
- [Air Pollutants results in increased abundance of Particulate Matter] which results in increased expression of EREG mRNA (PMID 30682754)
- [Air Pollutants results in increased abundance of [Ozone co-treated with Soot]] which results in increased expression of ERFE mRNA (PMID 34911549)
- [Air Pollutants results in increased abundance of Ozone] which results in increased expression of ERFE mRNA (PMID 34911549)
- [Air Pollutants results in increased abundance of Ozone] which results in decreased expression of ERG mRNA (PMID 27106289)
- [Air Pollutants results in increased abundance of [Ozone co-treated with Soot]] which results in increased expression of ERG28 mRNA (PMID 34911549)
- [Air Pollutants results in increased abundance of [Ozone co-treated with Soot]] which results in increased expression of ERH mRNA (PMID 34911549)
- [Air Pollutants results in increased abundance of Ozone] which results in increased expression of ERH mRNA (PMID 34911549)
- [Air Pollutants results in increased abundance of Particulate Matter] which results in increased expression of ERH mRNA (PMID 32579111)
- [Air Pollutants results in increased abundance of [Ozone co-treated with Soot]] which results in increased expression of ERI2 mRNA (PMID 34911549)
- [Air Pollutants results in increased abundance of Ozone] which results in increased expression of ERI2 mRNA (PMID 34911549)
- [Air Pollutants results in increased abundance of [Ozone co-treated with Soot]] which results in increased expression of ERICH2 mRNA (PMID 34911549)
- [Air Pollutants results in increased abundance of [Ozone co-treated with Soot]] which results in decreased expression of ERICH3 mRNA (PMID 34911549)
- [Air Pollutants results in increased abundance of Ozone] which results in decreased expression of ERLEC1 mRNA (PMID 27106289)
- [Air Pollutants results in increased abundance of Soot] which results in increased expression of ERLIN1 mRNA (PMID 34911549)
- [Air Pollutants results in increased abundance of [Ozone co-treated with Soot]] which results in increased expression of ERLN mRNA (PMID 34911549)
- [Air Pollutants results in increased abundance of Particulate Matter] which results in increased expression of ERLN mRNA (PMID 29883952)
- [Air Pollutants results in increased abundance of [Ozone co-treated with Soot]] which results in decreased expression of ERRFI1 mRNA (PMID 34911549)
- [Air Pollutants results in increased abundance of Ozone] which results in decreased expression of ERRFI1 mRNA (PMID 34911549)
- [Air Pollutants results in increased abundance of Particulate Matter] which results in decreased expression of ERRFI1 mRNA (PMID 32780721)
- [Air Pollutants results in increased abundance of Particulate Matter] which results in increased expression of ERRFI1 mRNA (PMID 36008994)
- [Air Pollutants results in increased abundance of [Ozone co-treated with Soot]] which results in decreased expression of ESAM mRNA (PMID 34911549)
- [Air Pollutants results in increased abundance of [Ozone co-treated with Soot]] which results in increased expression of ESCO2 mRNA (PMID 34911549)
- [Air Pollutants results in increased abundance of Ozone] which results in increased expression of ESCO2 mRNA (PMID 27106289, 34911549)
- [Air Pollutants results in increased abundance of Particulate Matter] which results in decreased expression of ESCO2 mRNA (PMID 36008994)
- [Air Pollutants results in increased abundance of Particulate Matter] which results in increased expression of ESCO2 mRNA (PMID 29883952)
- [Air Pollutants results in increased abundance of [Ozone co-treated with Soot]] which results in increased expression of ESD mRNA (PMID 34911549)
- [Air Pollutants results in increased abundance of Ozone] which results in increased expression of ESD mRNA (PMID 34911549)
- [Air Pollutants results in increased abundance of Particulate Matter] which results in increased expression of ESD mRNA (PMID 30682754)
- [Air Pollutants results in increased abundance of [Ozone co-treated with Soot]] which results in decreased expression of ESM1 mRNA (PMID 34911549)
- [Air Pollutants results in increased abundance of Ozone] which results in decreased expression of ESM1 mRNA (PMID 27106289)
- [Air Pollutants results in increased abundance of Ozone] which results in increased expression of ESPL1 mRNA (PMID 27106289)
- [Air Pollutants results in increased abundance of Particulate Matter] which results in decreased expression of ESPL1 mRNA (PMID 36008994)
- [Air Pollutants results in increased abundance of [Ozone co-treated with Soot]] which results in decreased expression of ESR1 mRNA (PMID 34911549)
- [Air Pollutants results in increased abundance of Ozone] which results in decreased expression of ESR2 mRNA (PMID 27106289)
- [Air Pollutants results in increased abundance of [Ozone co-treated with Soot]] which results in increased expression of ESRP1 mRNA (PMID 34911549)
- [Air Pollutants results in increased abundance of Ozone] which results in increased expression of ESRP1 mRNA (PMID 34911549)
- [Air Pollutants results in increased abundance of Ozone] which results in increased expression of ESRP2 mRNA (PMID 34911549)
- [Air Pollutants results in increased abundance of Ozone] which results in decreased expression of ESYT3 mRNA (PMID 27106289)
- [Air Pollutants results in increased abundance of Ozone] which results in decreased expression of ETL4 mRNA (PMID 27106289)
- [Air Pollutants results in increased abundance of [Ozone co-treated with Soot]] which results in decreased expression of ETS1 mRNA (PMID 34911549)
- [Air Pollutants results in increased abundance of [Ozone co-treated with Soot]] which results in decreased expression of ETS2 mRNA (PMID 34911549)
- [Air Pollutants results in increased abundance of Particulate Matter] which results in increased expression of ETS2 mRNA (PMID 36008994)
- [Air Pollutants results in increased abundance of [Ozone co-treated with Soot]] which results in increased expression of ETV4 mRNA (PMID 34911549)
- [Air Pollutants results in increased abundance of Ozone] which results in increased expression of ETV4 mRNA (PMID 34911549)
- [Air Pollutants results in increased abundance of [Ozone co-treated with Soot]] which results in increased expression of EVA1A mRNA (PMID 34911549)
- [Air Pollutants results in increased abundance of Ozone] which results in increased expression of EVA1A mRNA (PMID 34911549)
- [Air Pollutants results in increased abundance of Ozone] which results in decreased expression of EVA1B mRNA (PMID 34911549)
- [Air Pollutants results in increased abundance of [Ozone co-treated with Soot]] which results in decreased expression of EVI2 mRNA (PMID 34911549)
- [Air Pollutants results in increased abundance of Ozone] which results in decreased expression of EVI2 mRNA (PMID 34911549)
- [Air Pollutants results in increased abundance of Particulate Matter] which results in increased expression of EVI2A mRNA (PMID 32579111)
- [Air Pollutants results in increased abundance of Soot] which results in increased expression of EVI2B mRNA (PMID 34911549)
- [Air Pollutants results in increased abundance of [Ozone co-treated with Soot]] which results in decreased expression of EVL mRNA (PMID 34911549)
- [Air Pollutants results in increased abundance of [Ozone co-treated with Soot]] which results in increased expression of EXO1 mRNA (PMID 34911549)
- [Air Pollutants results in increased abundance of Ozone] which results in increased expression of EXO1 mRNA (PMID 27106289, 34911549)
- [Air Pollutants results in increased abundance of Particulate Matter] which results in decreased expression of EXO1 mRNA (PMID 36008994)
- [Air Pollutants results in increased abundance of Ozone] which results in decreased expression of EXOC3L4 mRNA (PMID 34911549)
- [Air Pollutants results in increased abundance of Ozone] which results in increased expression of EXOC6B mRNA (PMID 27106289)
- [Air Pollutants results in increased abundance of [Ozone co-treated with Soot]] which results in increased expression of EXOSC2 mRNA (PMID 34911549)
- [Air Pollutants results in increased abundance of Particulate Matter] which results in increased expression of EXOSC7 mRNA (PMID 29883952)
- [Air Pollutants results in increased abundance of Particulate Matter] which results in increased expression of EXTL1 mRNA (PMID 32579111)
- [Air Pollutants results in increased abundance of [Ozone co-treated with Soot]] which results in decreased expression of EXTL3 mRNA (PMID 34911549)
- [Air Pollutants results in increased abundance of Particulate Matter] which results in increased expression of EYA3 mRNA (PMID 32579111)
- [Air Pollutants results in increased abundance of [Ozone co-treated with Soot]] which results in decreased expression of EZH1 mRNA (PMID 34911549)
- [Air Pollutants results in increased abundance of Particulate Matter] which results in increased expression of EZH1 mRNA (PMID 32579111)
- [Air Pollutants results in increased abundance of [Ozone co-treated with Soot]] which results in increased expression of EZH2 mRNA (PMID 34911549)
- [Air Pollutants results in increased abundance of Ozone] which results in increased expression of EZH2 mRNA (PMID 34911549)
- [Air Pollutants results in increased abundance of [Ozone co-treated with Soot]] which results in increased expression of F10 mRNA (PMID 34911549)
- [Air Pollutants results in increased abundance of Ozone] which results in increased expression of F10 mRNA (PMID 34911549)
- [Air Pollutants results in increased abundance of Soot] which results in increased expression of F10 mRNA (PMID 34911549)
- [Air Pollutants results in increased abundance of [Ozone co-treated with Soot]] which results in decreased expression of F13A1 mRNA (PMID 34911549)
- [Air Pollutants results in increased abundance of Soot] which results in increased expression of F13A1 mRNA (PMID 34911549)
- [Air Pollutants results in increased abundance of [Ozone co-treated with Soot]] which results in decreased expression of F2R mRNA (PMID 34911549)
- [Air Pollutants results in increased abundance of Particulate Matter] which results in increased expression of F2R mRNA (PMID 34356074)
- [Air Pollutants results in increased abundance of [Ozone co-treated with Soot]] which results in increased expression of F3 mRNA (PMID 34911549)
- [Air Pollutants results in increased abundance of Ozone] which results in increased expression of F3 mRNA (PMID 34911549)
- [Air Pollutants results in increased abundance of Particulate Matter] which results in increased expression of F3 mRNA (PMID 32780721, 36008994)
- [Air Pollutants results in increased abundance of Particulate Matter] which results in increased expression of F5 mRNA (PMID 32579111)
- [Air Pollutants results in increased abundance of [Ozone co-treated with Soot]] which results in increased expression of F7 mRNA (PMID 34911549)
- [Air Pollutants results in increased abundance of Ozone] which results in increased expression of F7 mRNA (PMID 34911549)
- [Air Pollutants results in increased abundance of Particulate Matter] which results in decreased expression of F9 mRNA (PMID 32579111)
- [Air Pollutants results in increased abundance of Particulate Matter] which results in increased expression of FAAH mRNA (PMID 32579111)
- [Air Pollutants results in increased abundance of [Ozone co-treated with Soot]] which results in decreased expression of FABP1 mRNA (PMID 34911549)
- [Air Pollutants results in increased abundance of Ozone] which results in decreased expression of FABP1 mRNA (PMID 34911549)
- [Air Pollutants results in increased abundance of [Ozone co-treated with Soot]] which results in decreased expression of FABP12 mRNA (PMID 34911549)
- [Air Pollutants results in increased abundance of Ozone] which results in decreased expression of FABP3 mRNA (PMID 34911549)
- [Air Pollutants results in increased abundance of Particulate Matter] which results in decreased expression of FABP3 mRNA (PMID 34416640)
- [Air Pollutants results in increased abundance of [Ozone co-treated with Soot]] which results in decreased expression of FABP4 mRNA (PMID 34911549)
- [Air Pollutants results in increased abundance of [Ozone co-treated with Soot]] which results in decreased expression of FABP5 mRNA (PMID 34911549)
- [Air Pollutants results in increased abundance of Particulate Matter] which results in decreased expression of FABP5 mRNA (PMID 36858098)
- [Air Pollutants results in increased abundance of Particulate Matter] which results in increased expression of FABP5 mRNA (PMID 32579111)
- [Air Pollutants results in increased abundance of Particulate Matter] which results in increased expression of FABP7 mRNA (PMID 32579111)
- [Air Pollutants results in increased abundance of Particulate Matter] which results in increased expression of FADD mRNA (PMID 20932730)
- Polyphenols inhibits the reaction [[Air Pollutants results in increased abundance of Particulate Matter] which results in increased expression of FADD mRNA] (PMID 20932730)
- [Air Pollutants results in increased abundance of Ozone] which results in decreased expression of FAIM2 mRNA (PMID 34911549)
- [Air Pollutants results in increased abundance of Particulate Matter] which results in increased expression of FAIM2 mRNA (PMID 32579111)
- [Air Pollutants results in increased abundance of [Ozone co-treated with Soot]] which results in decreased expression of FAM107A mRNA (PMID 34911549)
- [Air Pollutants results in increased abundance of Ozone] which affects the expression of FAM107A mRNA (PMID 34911549)
- [Air Pollutants results in increased abundance of Particulate Matter] which results in decreased expression of FAM107A mRNA (PMID 39002939)
- [Air Pollutants results in increased abundance of [Ozone co-treated with Soot]] which results in increased expression of FAM110D mRNA (PMID 34911549)
- [Air Pollutants results in increased abundance of [Ozone co-treated with Soot]] which results in increased expression of FAM111A mRNA (PMID 34911549)
- [Air Pollutants results in increased abundance of Ozone] which results in increased expression of FAM111A mRNA (PMID 34911549)
- [Air Pollutants results in increased abundance of Soot] which results in increased expression of FAM111A mRNA (PMID 34911549)
- [Air Pollutants results in increased abundance of Soot] which results in decreased expression of FAM117A mRNA (PMID 34911549)
- [Air Pollutants results in increased abundance of [Ozone co-treated with Soot]] which results in decreased expression of FAM117B mRNA (PMID 34911549)
- [Air Pollutants results in increased abundance of Particulate Matter] which results in increased expression of FAM120AOS mRNA (PMID 32579111)
- [Air Pollutants results in increased abundance of [Ozone co-treated with Soot]] which results in decreased expression of FAM124A mRNA (PMID 34911549)
- [Air Pollutants results in increased abundance of Ozone] which results in decreased expression of FAM124A mRNA (PMID 34911549)
- [Air Pollutants results in increased abundance of [Ozone co-treated with Soot]] which results in decreased expression of FAM124B mRNA (PMID 34911549)
- [Air Pollutants results in increased abundance of Ozone] which results in decreased expression of FAM124B mRNA (PMID 34911549)
- [Air Pollutants results in increased abundance of [Ozone co-treated with Soot]] which results in decreased expression of FAM13C mRNA (PMID 34911549)
- [Air Pollutants results in increased abundance of Ozone] which results in increased expression of FAM150A mRNA (PMID 27106289)
- [Air Pollutants results in increased abundance of [Ozone co-treated with Soot]] which results in increased expression of FAM161A mRNA (PMID 34911549)
- [Air Pollutants results in increased abundance of Particulate Matter] which results in increased expression of FAM161B mRNA (PMID 29883952)
- [Air Pollutants results in increased abundance of [Ozone co-treated with Soot]] which results in decreased expression of FAM162B mRNA (PMID 34911549)
- [Air Pollutants results in increased abundance of Ozone] which results in decreased expression of FAM162B mRNA (PMID 27106289)
- [Air Pollutants results in increased abundance of Particulate Matter] which results in increased expression of FAM163B mRNA (PMID 32579111)
- [Air Pollutants results in increased abundance of Ozone] which results in increased expression of FAM167A mRNA (PMID 34911549)
- [Air Pollutants results in increased abundance of Particulate Matter] which results in decreased expression of FAM167B mRNA (PMID 34356074)
- [Air Pollutants results in increased abundance of Particulate Matter] which results in increased expression of FAM168B mRNA (PMID 32579111)
- [Air Pollutants results in increased abundance of Ozone] which results in increased expression of FAM170A mRNA (PMID 27106289)
- [Air Pollutants results in increased abundance of Particulate Matter] which results in increased expression of FAM171A1 mRNA (PMID 29883952)
- [Air Pollutants results in increased abundance of Ozone] which results in decreased expression of FAM171A2 mRNA (PMID 34911549)
- [Air Pollutants results in increased abundance of Ozone] which results in decreased expression of FAM171B mRNA (PMID 27106289)
- [Air Pollutants results in increased abundance of Particulate Matter] which results in increased expression of FAM174A mRNA (PMID 32579111)
- [Air Pollutants results in increased abundance of Particulate Matter] which results in increased expression of FAM174C mRNA (PMID 32579111)
- [Air Pollutants results in increased abundance of Ozone] which results in decreased expression of FAM181B mRNA (PMID 27106289, 34911549)
- [Air Pollutants results in increased abundance of Ozone] which results in decreased expression of FAM186B mRNA (PMID 27106289)
- [Air Pollutants results in increased abundance of Particulate Matter] which results in increased expression of FAM193A mRNA (PMID 32579111)
- [Air Pollutants results in increased abundance of [Ozone co-treated with Soot]] which results in decreased expression of FAM193B mRNA (PMID 34911549)
- [Air Pollutants results in increased abundance of Particulate Matter] which results in decreased expression of FAM193B mRNA (PMID 29883952)
- [Air Pollutants results in increased abundance of [Ozone co-treated with Soot]] which results in increased expression of FAM216A mRNA (PMID 34911549)
- [Air Pollutants results in increased abundance of Ozone] which results in increased expression of FAM216A mRNA (PMID 34911549)
- [Air Pollutants results in increased abundance of [Ozone co-treated with Soot]] which results in decreased expression of FAM216B mRNA (PMID 34911549)
- [Air Pollutants results in increased abundance of [Ozone co-treated with Soot]] which results in decreased expression of FAM219A mRNA (PMID 34911549)
- [Air Pollutants results in increased abundance of Particulate Matter] which results in increased expression of FAM219A mRNA (PMID 32579111)
- [Air Pollutants results in increased abundance of [Ozone co-treated with Soot]] which results in decreased expression of FAM220A mRNA (PMID 34911549)
- [Air Pollutants results in increased abundance of Ozone] which results in decreased expression of FAM220A mRNA (PMID 34911549)
- [Air Pollutants results in increased abundance of [Ozone co-treated with Soot]] which results in increased expression of FAM221B mRNA (PMID 34911549)
- [Air Pollutants results in increased abundance of [Ozone co-treated with Soot]] which results in increased expression of FAM229B mRNA (PMID 34911549)
- [Air Pollutants results in increased abundance of Particulate Matter] which results in increased expression of FAM234B mRNA (PMID 32579111)
- [Air Pollutants results in increased abundance of [Ozone co-treated with Soot]] which results in increased expression of FAM25C mRNA (PMID 34911549)
- [Air Pollutants results in increased abundance of Ozone] which results in increased expression of FAM25C mRNA (PMID 34911549)
- [Air Pollutants results in increased abundance of Particulate Matter] which results in increased expression of FAM32A mRNA (PMID 32579111)
- [Air Pollutants results in increased abundance of Ozone] which results in increased expression of FAM3B mRNA (PMID 27106289)
- [Air Pollutants results in increased abundance of Particulate Matter] which results in increased expression of FAM3B mRNA (PMID 32846909)
- [Air Pollutants results in increased abundance of [Ozone co-treated with Soot]] which results in increased expression of FAM3D mRNA (PMID 34911549)
- [Air Pollutants results in increased abundance of [Ozone co-treated with Soot]] which results in decreased expression of FAM43A mRNA (PMID 34911549)
- [Air Pollutants results in increased abundance of Ozone] which results in decreased expression of FAM43A mRNA (PMID 34911549)
- [Air Pollutants results in increased abundance of Particulate Matter] which results in increased expression of FAM53B mRNA (PMID 32579111)
- [Air Pollutants results in increased abundance of Particulate Matter] which results in increased expression of FAM53C mRNA (PMID 32579111)
- [Air Pollutants results in increased abundance of Ozone] which results in increased expression of FAM64A mRNA (PMID 27106289)
- [Air Pollutants results in increased abundance of Particulate Matter] which results in increased expression of FAM76B mRNA (PMID 29883952)
- [Air Pollutants results in increased abundance of [Ozone co-treated with Soot]] which results in decreased expression of FAM78A mRNA (PMID 34911549)
- [Air Pollutants results in increased abundance of Particulate Matter] which results in decreased expression of FAM78A mRNA (PMID 36008994)
- [Air Pollutants results in increased abundance of Particulate Matter] which results in increased expression of FAM78A mRNA (PMID 32579111)
- [Air Pollutants results in increased abundance of [Ozone co-treated with Soot]] which results in increased expression of FAM83A mRNA (PMID 34911549)
- [Air Pollutants results in increased abundance of Ozone] which results in decreased expression of FAM83A mRNA (PMID 27106289)
- [Air Pollutants results in increased abundance of Ozone] which results in increased expression of FAM83A mRNA (PMID 34911549)
- [Air Pollutants results in increased abundance of [Ozone co-treated with Soot]] which results in increased expression of FAM83D mRNA (PMID 34911549)
- [Air Pollutants results in increased abundance of Ozone] which results in increased expression of FAM83D mRNA (PMID 27106289, 34911549)
- [Air Pollutants results in increased abundance of Particulate Matter] which results in decreased expression of FAM83D mRNA (PMID 36008994)
- [Air Pollutants results in increased abundance of [Ozone co-treated with Soot]] which results in increased expression of FAM83G mRNA (PMID 34911549)
- [Air Pollutants results in increased abundance of Ozone] which results in increased expression of FAM83G mRNA (PMID 34911549)
- [Air Pollutants results in increased abundance of Particulate Matter] which results in decreased expression of FAM98A mRNA (PMID 29883952)
- [Air Pollutants results in increased abundance of [Ozone co-treated with Soot]] which results in increased expression of FAM98B mRNA (PMID 34911549)
- [Air Pollutants results in increased abundance of Particulate Matter] which results in increased expression of FANCA mRNA (PMID 34356074)
- [Air Pollutants results in increased abundance of [Ozone co-treated with Soot]] which results in decreased expression of FANCC mRNA (PMID 34911549)
- [Air Pollutants results in increased abundance of Soot] which results in decreased expression of FANCC mRNA (PMID 34911549)
- [Air Pollutants results in increased abundance of [Ozone co-treated with Soot]] which results in increased expression of FANCD2 mRNA (PMID 34911549)
- [Air Pollutants results in increased abundance of Ozone] which results in increased expression of FANCD2 mRNA (PMID 34911549)
- [Air Pollutants results in increased abundance of Particulate Matter] which results in decreased expression of FANCD2 mRNA (PMID 36008994)
- [Air Pollutants results in increased abundance of [Ozone co-treated with Soot]] which results in increased expression of FANCI mRNA (PMID 34911549)
- [Air Pollutants results in increased abundance of Ozone] which results in increased expression of FANCI mRNA (PMID 34911549)
- [Air Pollutants results in increased abundance of Particulate Matter] which results in decreased expression of FANCI mRNA (PMID 36008994)
- [Air Pollutants results in increased abundance of Particulate Matter] which results in decreased expression of FAR2 mRNA (PMID 39002939)
- [Air Pollutants results in increased abundance of Particulate Matter] which results in increased expression of FARP1 mRNA (PMID 32579111)
- [Air Pollutants results in increased abundance of Ozone] which results in decreased expression of FAS mRNA (PMID 34911549)
- [Air Pollutants results in increased abundance of Particulate Matter] which results in increased expression of FAS mRNA (PMID 36008994)
- [Air Pollutants results in increased abundance of Ozone] which results in decreased expression of FASN mRNA (PMID 34911549)
- [Air Pollutants results in increased abundance of Particulate Matter] which affects the expression of FASN mRNA (PMID 32780721)
- [[Air Pollutants results in increased abundance of Particulate Matter] which co-treated with Ovalbumin] results in increased expression of FASN mRNA (PMID 32846909)
- [Air Pollutants results in increased abundance of [Ozone co-treated with Soot]] which results in decreased expression of FAT4 mRNA (PMID 34911549)
- [Air Pollutants results in increased abundance of Ozone] which results in decreased expression of FAT4 mRNA (PMID 27106289)
